cyclo(N(8)-(alpha,alpha-dimethylallyl)-L-Trp-6a-(alpha,alpha-dimethylallyl)-L-Trp) + AH2 + O2 = okaramine C + A + H2O
Rhea reaction RHEA:82699

Left side:
- cyclo(N(8)-(alpha,alpha-dimethylallyl)-L-Trp-6a-(alpha,alpha-dimethylallyl)-L-Trp) [(3S)-3alpha-[1-(1,1-Dimethyl-2-propenyl)-1H-indole-3-ylmethyl]-6alpha-[2-(1,1-dimethyl-2-propenyl)-1H-indole-3-ylmethyl]piperazine-2,5-dione]: CHEBI:181817; formula C32H36N4O2, charge 0; SMILES C=CC(C)(C)c1[nH]c2ccccc2c1C[C@@H]1NC(=O)[C@H](Cc2cn(C(C)(C)C=C)c3ccccc23)NC1=O
- AH2 [hydrogen donor]: CHEBI:17499; formula H2R, charge 0; SMILES [H]*[H]
- O2 [dioxygen]: CHEBI:15379; formula O2, charge 0; SMILES O=O
Right side:
- okaramine C: CHEBI:193028; formula C32H36N4O3, charge 0; SMILES C=CC(C)(C)c1[nH]c2ccccc2c1C[C@@H]1NC(=O)[C@@H]2C[C@]3(O)c4ccccc4N(C(C)(C)C=C)[C@@H]3N2C1=O
- A [hydrogen acceptor]: CHEBI:13193; formula R, charge 0; SMILES *
- H2O [water]: CHEBI:15377; formula H2O, charge 0; SMILES O
Reaction SMILES (left to right): C=CC(C)(C)C1=C(C[C@@H]2NC(=O)[C@H](CC3=CN(C(C)(C)C=C)C4=CC=CC=C34)NC2=O)C2=CC=CC=C2N1.[H]*[H].O=O>>[H][C@]12N(C(C)(C)C=C)C3=CC=CC=C3[C@@]1(O)C[C@@]1([H])C(=O)N[C@@H](CC3=C(C(C)(C)C=C)NC4=C3C=CC=C4)C(=O)N21.*.[H]O[H]
Status: preliminary, chemically balanced.

Enzymes curated in Swiss-Prot (1 proteins, 1 organisms):
- Penicillium ochrochloron: okaB, FAD-dependent monooxygenase okaB (A0A2Z5U368; physiological direction left-to-right; experimental; PMID:28631282)

Literature: PMID:29384650, PMID:28631282
